Organisms with evidence: Dictyostelium discoideum, Homo sapiens
Source: MetaCyc
The source copy stores no step order; order and directions below are inferred from shared metabolites.

Reaction steps:
1. 3-phospho-D-glyceroyl phosphate => H+ + 2,3-diphospho-D-glycerate (EC 5.4.2.4)
   enzyme: bisphosphoglycerate mutase [Homo sapiens], encoded by BPGM (P07738), PGAM2 (P15259)
   enzyme: bisphosphoglycerate mutase [Homo sapiens], encoded by PGAM1 (CDABP0006); located in cytosol
2. 2,3-diphospho-D-glycerate + H2O => 2-phospho-D-glycerate + phosphate (EC 3.1.3.80)
   enzyme: 2,3-bisphosphoglycerate 3-phosphatase [Homo sapiens], encoded by MINPP1 (UNQ900/PRO1917); located in endoplasmic reticulum
3. a [protein]-L-histidine + 2,3-diphospho-D-glycerate <=> a [protein]-Nπ-phospho-L-histidine + 3-phospho-D-glycerate
   enzyme: phosphoglycerate mutase 1 [Thermotoga maritima], encoded by apgM (TM_1774)
   enzyme: phosphoglycerate mutase 1 [Homo sapiens], encoded by BPGM (P07738), PGAM2 (P15259)
   enzyme: phosphoglycerate mutase 1 [Homo sapiens], encoded by PGAM1 (CDABP0006); located in cytosol
   enzyme: phosphoglycerate mutase 1 [Saccharomyces cerevisiae], encoded by GPM1 (YKL152C)
   enzyme: phosphoglycerate mutase 1 [Escherichia coli], encoded by gpmA (b0755); located in cytosol
   follows step 1

Genes (7): BPGM, PGAM1, PGAM2, MINPP1, apgM, GPM1, gpmA

This is the pathway Rapoport-Luebering glycolytic shunt

Identifier: PWY-6405
Pathway class: Metabolic Regulator Biosynthesis
Expected taxonomic range: Aves; Mammalia; Dictyosteliida
References: PMID 6030262, 5238982, 18413611, 6285891, 8769125, 8426905, 12124254, 14829

Summary:
The Rapoport-Luebering glycolytic shunt, which has been documented in Dictyostelium, birds and mammals, generates and dephosphorylates 2,3-diphospho-D-glycerate (2,3-BPG) [PMID 12124254, 14829].

The enzyme that generates 2,3-BPG is the bifunctional bisphosphoglycerate mutase. The enzyme converts the glycolytic intermediate 1,3-bisphospho-D-glycerate (1,3-BPG) to 2,3-BPG, and also acts as a phosphatase, converting 2,3-BPG to 3-phospho-D-glycerate (3-PG), which then reenters the main glycolytic pathway.

During the standard glycolysis pathway 1,3-BPG is converted to 3-PG in a single step, generating an ATP molecule, and by directing 1,3-BPG to the Rapoport-Luebering shunt the cell gives up the production of this ATP molecule. However, the purpose of this shunt is the production of 2,3-BPG, which is a key regulator in the cell.

First, 2,3-BPG fulfills an essential role in glycolysis by priming the phosphoglycerate mutase reaction that converts 3-PG to 2-phospho-D-glycerate (2-PG) [PMID 8426905]. In addition, 2,3-BPG provides a molecular link between the turnover of phosphorylated inositol derivatives and glycolytic flux, being a regulator of key enzymes such as type I inositol-1,4,5-trisphosphate 5-phosphatase [PMID 6285891] and phosphatidylinositol-3,4,5-trisphosphate 5-phosphatase 1 [PMID 8769125].

Finally, 2,3-BPG is a key regulator of oxygen release from erythrocytes, by preferentially binding to deoxyhemoglobin [PMID 6030262, 5238982].

Recently a new enzyme activity in this pathway has been discovered [PMID 18413611]. 2,3-bisphosphoglycerate 3-phosphatase catalyzes the direct production of 2-PG from 2,3-BPG, bypassing phosphoglycerate mutase. The enzyme that catalyzes this activity, which is encoded by the MINPP1 gene, has been previously known as multiple inositol polyphosphate phosphatase 1, and thus 2,3-bisphosphoglycerate 3-phosphatase is a new activity attributed to it. The enzyme from Dictyostelium discoideum has been characterized, and total activity in erythrocytes was equivalent to the level of the phosphatase activity of 2,3-BPG synthase/2-phosphatase [PMID 18413611].
